Regulon: T-box(Asn) regulon
Species: Pediococcus pentosaceus ATCC 25745
Database: RegPrecise 3
Biological process: Amino acid metabolism
Effector: Asn-tRNA
Regulator family: RF00230
Regulog: T-box(Asn) - Lactobacillaceae
Regulator type: RNA regulatory element
Size: 2 genes in 2 operons
Method: comparative genomics reconstruction; positions are relative to the first gene's start codon

Regulated operons:
Operon asnS2
  Element: TATCAACCGTAAGAA... at -302 (score 103.3)
  asnS2 (PEPE_0547): Asparaginyl-tRNA synthetase (EC 6.1.1.22)
Operon asnA
  Element: TGAAGACAAAAAGAG... at -309 (score 88.1)
  asnA (PEPE_1469): Aspartate--ammonia ligase (EC 6.3.1.1)
